Target: STEAP family member 1
Class: protein
Family: Tumour-associated antigens
Genes: human STEAP1; mouse Steap1; rat Steap1

Ligands:
- xaluritamig (antibody, binding; pKd 10.5; human; PMID 37861452)